iCN718: LEU transport
Organism: Acinetobacter baumannii AYE
2 reactions and 1 gene.

1. L-leucine transport via ABC system
   ATP C10H12N5O13P3 [cytosol] + H2O [cytosol] + L-Leucine [extracellular space] -> ADP C10H12N5O10P2 [cytosol] + H+ [cytosol] + L-Leucine [cytosol] + Phosphate [cytosol]

2. L leucine reversible transport via proton symport
   H+ [extracellular space] + L-Leucine [extracellular space] -> H+ [cytosol] + L-Leucine [cytosol]
   Genes: ABAYE_RS08425